CISD1: innate immunity interactions
Curated in InnateDB. Organism: Homo sapiens.

RNF2 interacts with CISD1 (physical association). coimmunoprecipitation, epithelial cell, prostate gland, PMID 24457600; affinity chromatography technology, PMID 24457600